Biosynthesis of vancomycin group antibiotics (pathway)

ModelSEED model template for Gram-negative bacteria, version 7. Each reaction is followed by the functional roles that bring it into a model.

O2 + 3,5-Dihydroxyphenylacetyl-CoA => CoA + 2 H+ + 3,5-Dihydroxyphenylglyoxylate (rxn04473; conditional)
Pyridoxamine phosphate + 3,5-Dihydroxyphenylglyoxylate <=> Pyridoxal phosphate + 3,5-Dihydroxy-phenylglycine (rxn04483; conditional)
H+ + Pyridoxamine phosphate + dTDP 1-ester with (6R)-5,6-dihydro-4-hydroxy-6-methyl-5-oxo-2H-pyran <=> Pyridoxal phosphate + dTDP-3-amino-2,3,6-trideoxy-D-threo-hexopyranos-4-ulose (rxn04480; gapfilling)
S-Adenosyl-L-methionine + dTDP-3-amino-2,3,6-trideoxy-D-threo-hexopyranos-4-ulose <=> S-Adenosyl-homocysteine + H+ + dTDP-3-amino-2,3,6-trideoxy-C-methyl-D-erythro-hexopyranos-4-ulose (rxn04476; gapfilling)
dTDP-3-amino-2,3,6-trideoxy-C-methyl-D-erythro-hexopyranos-4-ulose <=> dTDP-L-4-oxovancosamine (rxn04477; gapfilling)
NADPH + H+ + dTDP-L-4-oxovancosamine <=> NADP + dTDP-L-epivancosamine (rxn04478; gapfilling)
L-Tyrosine + 4-Hydroxybenzoylformate <=> p-hydroxyphenylpyruvate + L-4-Hydroxyphenylglycine (rxn04475; conditional)
O2 + p-hydroxyphenylpyruvate => CO2 + (S)-4-Hydroxymandelate (rxn11674; conditional)
FMN + H+ + (S)-4-Hydroxymandelate <=> FMNH2 + 4-Hydroxybenzoylformate (rxn04482; conditional)